Curated chemical-gene interactions, Comparative Toxicogenomics Database
Organism: Aquarana catesbeiana

Interactions in context:
- the compound inhibits the reaction [Triiodothyronine metabolite binds to THRA protein] (PMID 15590988)
- the compound inhibits the reaction [Triiodothyronine metabolite results in increased expression of THRA mRNA] (PMID 15590988)

Compound: Phloretin (MeSH D010693)
